Desipramine Metabolism Pathway
Source: PathBank, through Pathway Commons. Organism: Homo sapiens.
The pairs below are inferred automatically from reactions and complexes. Any citations are for those, not for the pair itself.

Relations between its molecules:
desipramine is consumed under control of CYP2D6 [PMID 15172931, 15286053].
2-hydroxydesipramine is used to produce 2-Hydroxy-desipramine glucuronide.
desipramine is used to produce 2-hydroxydesipramine.
CYP2D6 controls production of 2-hydroxydesipramine.

Genes (1): CYP2D6
Small molecules (3): 2-Hydroxy-desipramine glucuronide; 2-hydroxydesipramine; desipramine